Gene cluster studied by experiment.
Organism: Bifidobacterium longum
Genome: NZ_PJEG01000006.1, 13106-25205
Loci: APC1461_RS02130-APC1461_RS0270  (APC1461_0390-APC1461_0397)
Evidence: gene trait matching exercise
PMID: 29310579

Genes in order:

APC1461_RS02130, 1-1350 (+): signal transduction protein, SBP_bac_1
APC1461_RS02135, 1569-2531 (+): transporter, TC 3.A.1.1.48
APC1461_RS02140, 2534-3541 (+): transporter, TC 3.A.1.1.48
APC1461_RS02145, 3728-5860 (+): CAZyme, GH42
APC1461_RS02150, 5904-6959 (+): transcription factor, LacI,DBD-SUPERFAMILY + 0036955
APC1461_RS02155, 7155-9848 (+): CAZyme, GH53 + CBM61
APC1461_RS02160, 10026-10415 (-): hypothetical protein
APC1461_RS02165, 10484-11353 (+): aldo/keto reductase
APC1461_RS02170, 11417-12100 (+): HNH endonuclease

This is galactan degradation locus of Bifidobacterium longum (PUL0297).